Regulon: SCO2987 regulon
Organism: Streptomyces coelicolor A3(2)
Source: Abasy Atlas

Repressed targets (1):
- SCO2986, hypothetical protein: strong evidence

Targets with both effects (1):
- SCO2987, regulatory protein: strong evidence
